A2AR and baicalin attenuated hypoxia-induced PAH
Baicalin attenuates chronic hypoxia-induced pulmonary hypertension via adenosine A2A receptor-induced SDF-1/CXCR4/PI3K/AKT signaling. Xiaoying Huang, et al. J Biomed Sci. 2017;24:52. PMC5543745, F9

The A2AR and baicalin attenuated hypoxia-induced PAH. Baicalin protects against hypoxia-induced PAH in part by enhancing A2AR expression and then down-regulating the SDF-1/CXCR4-induced PI3K/AKT signaling pathway

Possible Homo sapiens genes, matched automatically to the figure's text: AKT3, AKT1, PIK3CG, PIK3CD, PIK3CB, PIK3R4, AKT2, PAH, PIK3CA, PIK3R3, PIK3R5, PIK3R6
